Organism: Homo sapiens
Source: CORUM
Cell line: Sf9 cells
Purification: coimmunoprecipitation
Reference: PMID 25733868

Subunits (3):
- GNAS (GNAS complex locus): Guanine nucleotide-binding protein G(s) subunit alpha isoforms short
- GNB1 (G protein subunit beta 1): Guanine nucleotide-binding protein G(I)/G(S)/G(T) subunit beta-1
- GNG12 (G protein subunit gamma 12): Guanine nucleotide-binding protein G(I)/G(S)/G(O) subunit gamma-12

Complex: Heterotrimeric G protein complex (GNAS-L, GNB1, GNG12)
GNAS is alternatively spliced, the variant in this complex is GNAS-L.
Synonyms: GNAS-L-GNB1-GNG12 complex; G protein alpha-beta-gamma trimer; G-protein alpha(s)-L-beta1-gamma12 complex
Functions: heterotrimeric G-protein complex; signal transduction; regulation of G protein-coupled receptor signaling pathway
